Proliferation-associated lncRNAs act as p53 regulators or effectors by activating or inhibiting the p53 signaling pathway
Long non-coding RNAs: crucial regulators of gastrointestinal cancer cell proliferation. Jiaxin Chen, et al. Cell Death Discov. 2018;4:50. PMC5919979, F2

Text mining of the figure suggests these Homo sapiens genes: H19, HULC, ZFAS1, MEG3
